Glycan: (Gal)3 (Glc)1 (GlcNAc)2 (Neu5Ac)2
KEGG glycan G02765

Properties
- Mass: 1655.5
- Composition: (Gal)3 (Glc)1 (GlcNAc)2 (Neu5Ac)2

Cross-references
- CCSD
- GlyTouCan: G59924XR
- JCGGDB: JCGG-STR009725
